A biochemical reaction

Equation
ATP + L-Carnitine + CoA <=> AMP + Diphosphate + L-Carnitinyl-CoA

Compounds
  ATP (C00002, C10H16N5O13P3)
  CoA (C00010, C21H36N7O16P3S)
  Diphosphate (C00013, H4P2O7)
  AMP (C00020, C10H14N5O7P)
  L-Carnitine (C00318, C7H15NO3)
  L-Carnitinyl-CoA (C20750, C28H50N8O18P3S)

Substrate-product pairs
  CoA / L-Carnitinyl-CoA (RC00004)
  L-Carnitine / L-Carnitinyl-CoA (RC00014)

The reaction described above: L-carnitine:CoA ligase (AMP-forming)
KEGG reaction R11632

Enzymes
  carnitine---CoA ligase (EC 6.2.1.48)

Orthologs
  carnitine-CoA ligase (caiC, K02182): E. coli caiC

Cross-references
  RHEA: 28517
